Organism: Sus scrofa
Source: PhosphoSitePlus kinase-substrate dataset
Notation: residue and position, then seven residues on each side, with modifiable residues in lower case

Substrates (1):
- DGKA (diacylglycerol kinase alpha): Y217 KRFPRPVyCNLCESS in C1_1 (in vivo and in vitro, mouse kinase)

Kinase: Abl1 (ABL proto-oncogene 1, non-receptor tyrosine kinase)
